fen1 (ZFIN:ZDB-GENE-031112-11)
Organism: Danio rerio
Type: Gene Ontology causal activity model

Annotated activities:
- fen1 acts causally upstream of or within retina development in camera-type eye [PMID 15716491]